Regulated entity: TRPC3
Type: protein
Organism: Homo sapiens
Identifier: Q13507-3
Protein name: Short transient receptor potential channel 3

Curated causal relations that act on it:
- PRKG1 (cGMP-dependent protein kinase 1) down-regulates TRPC3 by phosphorylation at Thr11 (SPSLRRMtVMREKGR).
  Evidence (PMID 16331690; Homo sapiens, HEK-293 cell; The effect has been demonstrated using Q13507-3): The present study demonstrates that human trpc3 expressed in hek293 cells forms store-operated ca2+ influx channels, the activity of which is inhibited by pkg. The inhibition is due to a direct phosphorylation of pkg on trpc3 channels at position t11 and s263.